Organism: Homo sapiens
Source: OmniPath curated transcription factor targets

Targets, with the resources that list them (10):
- CCR6 (C-C motif chemokine receptor 6): CollecTRI, DoRothEA, TRRUST; PMID 11751947
- LCN2 (lipocalin 2): CollecTRI, DoRothEA, TRRUST; PMID 22469622
- EGFR (epidermal growth factor receptor): CollecTRI, DoRothEA, ExTRI, TRRUST; PMID 17311890, 17692454, 23821666
- CABIN1 (calcineurin binding protein 1): CollecTRI, DoRothEA, TRRUST; PMID 22345406
- GNL3 (G protein nucleolar 3): KEGG
- CCR5 (C-C motif chemokine receptor 5): CollecTRI, DoRothEA, TRRUST; PMID 11751947
- ATP1B4 (ATPase Na+/K+ transporting family member beta 4): KEGG
- ATP1B1 (ATPase Na+/K+ transporting subunit beta 1): CollecTRI, DoRothEA, DoRothEA-A, GEREDB, HTRI, HTRIdb, KEGG, SIGNOR, TRRUST; PMID 10329476, 11216640, 9694812
- FXYD4 (FXYD domain containing ion transport regulator 4): KEGG
- CD40 (CD40 molecule): CollecTRI, DoRothEA, TRRUST; PMID 16179010

Transcription factor: NR3C2 (nuclear receptor subfamily 3 group C member 2)
